# Amino acid(Arg-)
KEGG compound C02385
Also called: Arginine; 2-Amino-5-guanidinovaleric acid

[Properties]
- Formula: C6H14N4O2
- Exact mass: 174.1117
- Mol weight: 174.20

[Reactions]
- D-Serine + Amino acid(Arg-) <=> D-Lombricine + Ornithine (R02854)
- beta-Alanyl-L-arginine + H2O <=> beta-Alanine + Amino acid(Arg-) (R03935, EC 3.4.13.4)

[Classification]
- Risk category of Japanese OTC drugs > Third-class OTC drugs > Inorganic and organic chemicals > L-Arginine

[Cross-references]
- CAS: 7004-12-8
- PubChem: 5424
- ChEBI: 29016
- NIKKAJI: J9.182K
